Reaction: (2S,3S)-2-hydroxybutane-1,2,3-tricarboxylate hydro-lyase (2-methyl-trans-aconitate forming)
KEGG reaction R11263

Equation:
2-Methylcitrate <=> 2-Methyl-trans-aconitate + H2O

Compounds:
H2O (C00001, H2O)
2-Methylcitrate (C02225, C7H10O7)
2-Methyl-trans-aconitate (C21250, C7H8O6)

Substrate-product pairs:
2-Methylcitrate / 2-Methyl-trans-aconitate (RC01152)

Pathways:
Propanoate metabolism (map00640)
Metabolic pathways (map01100)
Microbial metabolism in diverse environments (map01120)
Carbon metabolism (map01200)

Modules:
Methylcitrate cycle (M00982)

Enzymes:
2-methylcitrate dehydratase (2-methyl-trans-aconitate-forming) (EC 4.2.1.117)

Orthologs:
2-methylcitrate dehydratase (2-methyl-trans-aconitate forming) (acnD, K20455)
